A KEGG module

## Reaction steps
Step 1: UDP-N-acetyl-alpha-D-glucosamine => N-Acetyl-D-mannosamine. UDP-N-acetyl-alpha-D-glucosamine + H2O <=> N-Acetyl-D-mannosamine + UDP (R00414, EC 3.2.1.183, 5.1.3.14); catalysed by bifunctional UDP-N-acetylglucosamine 2-epimerase / N-acetylmannosamine kinase (GNE, K12409). Genes: human GNE.
Step 2: N-Acetyl-D-mannosamine => N-Acetyl-D-mannosamine 6-phosphate. ATP + N-Acetyl-D-mannosamine <=> ADP + N-Acetyl-D-mannosamine 6-phosphate (R02705, EC 2.7.1.60); catalysed by bifunctional UDP-N-acetylglucosamine 2-epimerase / N-acetylmannosamine kinase (GNE, K12409). Genes: human GNE.
Step 3: N-Acetyl-D-mannosamine 6-phosphate => N-Acetylneuraminate 9-phosphate. N-Acetylneuraminate 9-phosphate + Orthophosphate <=> N-Acetyl-D-mannosamine 6-phosphate + Phosphoenolpyruvate + H2O (R04435, EC 2.5.1.56, 2.5.1.57); catalysed by sialic acid synthase (NANS, SAS, K05304). Genes: human NANS.
Step 4: N-Acetylneuraminate 9-phosphate => N-Acetylneuraminate. N-Acetylneuraminate 9-phosphate + H2O <=> N-Acetylneuraminate + Orthophosphate (R01805, EC 3.1.3.29); catalysed by N-acylneuraminate-9-phosphatase (NANP, K01097). Genes: human NANP.
Step 5: N-Acetylneuraminate => CMP-N-acetylneuraminate. CTP + N-Acetylneuraminate <=> Diphosphate + CMP-N-acetylneuraminate (R01117, EC 2.7.7.43); catalysed by N-acylneuraminate/3-deoxy-D-glycero-D-galacto-nononate cytidylyltransferase (CMAS, K21749). Genes: human CMAS.
Step 6: CMP-N-acetylneuraminate => CMP-N-glycoloylneuraminate. CMP-N-acetylneuraminate + 2 Ferrocytochrome b5 + Oxygen + 2 H+ <=> CMP-N-glycoloylneuraminate + 2 Ferricytochrome b5 + H2O (R01115, EC 1.14.18.2); catalysed by CMP-N-acetylneuraminate monooxygenase (CMAH, K08080).

## Required orthologs, block by block
Step 1: bifunctional UDP-N-acetylglucosamine 2-epimerase / N-acetylmannosamine kinase (GNE, K12409)
Step 2: sialic acid synthase (NANS, SAS, K05304)
Step 3: N-acylneuraminate-9-phosphatase (NANP, K01097)
Step 4: N-acylneuraminate/3-deoxy-D-glycero-D-galacto-nononate cytidylyltransferase (CMAS, K21749)
Step 5: optionally CMP-N-acetylneuraminate monooxygenase (CMAH, K08080)

## Logical definition
K12409 K05304 K01097 K21749 -K08080

## Organisms with the complete set
493 genomes: Animals 493
Including Homo sapiens (human), Mus musculus (house mouse)

The module described above: CMP-Neu5Ac/Neu5Gc biosynthesis, animals, UDP-GlcNAc => CMP-Neu5Ac => CMP-Neu5Gc
KEGG module M00955
Class: Pathway modules > Glycan metabolism > Nucleotide sugar biosynthesis

## Pathways
O-Antigen nucleotide sugar biosynthesis (map00541)
Metabolic pathways (map01100)
Biosynthesis of nucleotide sugars (map01250)

## Reaction modules
RM042  Nucleotide sugar biosynthesis, type 4

## Comment
Neu5Gc and Neu5Ac are the most common sialic acids (Sias) in mammals. In humans, however, the CMAH gene is inactive and Neu5Gc cannot be synthesized.

## References
Tanner ME. The enzymes of sialic acid biosynthesis. Bioorg Chem 33:216-28 (2005) doi:10.1016/j.bioorg.2005.01.005
Varki A. Loss of N-glycolylneuraminic acid in humans: Mechanisms, consequences, and implications for hominid evolution. Am J Phys Anthropol Suppl 33:54-69 (2001) doi:10.1002/ajpa.10018.abs
